Enzyme: Prkcd
Species: Rattus norvegicus
Database: iPTMnet
Note: the organism is that of the substrates

Substrates (phosphorylation sites) (2):
- Prkcd (protein kinase C, delta): T505 (UniProt); PMID 17569658
- Sdc4 (syndecan 4): S183 (SIGNOR); PMID 11916978
